Organism: Homo sapiens

Regulation collected from pathway and interaction resources:
FOXP3 (Forkhead box protein P3) regulates transcription of [this gene product] [HTRIdb; PMID 20554955]

Intercellular roles and location: intracellular

Target: HMGN4
Identifier: O00479
Protein name: High mobility group nucleosome-binding domain-containing protein 4